Caption: Pathway through mental health care at PHCC
Paper: Evaluation of primary care mental health integration and screening of anxiety and depression symptoms in Qatar from 2018 to 2023. Samya Ahmad Al Abdulla, et al. Sci Rep. 2026;16(NA). PMC12764884, F1
Pathway figure: Evaluation of primary care mental health integration and screening of anxiety and depression symptoms in Qatar from 2018 to 2023
